MNXR172204: reaction in the MetaNetX namespace

Reaction: Bis-(2,4-dinitrobenzyl)trypanothione + 2 chloride = 2 1-chloro-2,4-dinitrobenzene + trypanothione
Not balanced or not checked.
Compounds:
- Bis-(2,4-dinitrobenzyl)trypanothione (MNXM1099684; sabiorkM:30114)
- chloride (MNXM735978; chebi:17996), Cl, charge -1, SMILES [Cl-]
- 1-chloro-2,4-dinitrobenzene (MNXM1398; chebi:34718), C6H3ClN2O4, charge 0, SMILES O=[N+]([O-])C1=CC=C(Cl)C([N+](=O)[O-])=C1
- trypanothione (MNXM1596; chebi:58290), C27H50N9O10S2, charge 1, SMILES [NH3+][C@@H](CCC(=O)N[C@@H](CS)C(=O)NCC(=O)NCCCC[NH2+]CCCNC(=O)CNC(=O)[C@H](CS)NC(=O)CC[C@H]([NH3+])C(=O)[O-])C(=O)[O-]

The same reaction in each source database:
- SABIO-RK 14316: Reduced trypanothione + 2 1-Chloro-2,4-dinitrobenzene = 2 HCl + Bis-(2,4-dinitrobenzyl)trypanothione
